MNXR185183: reaction in the MetaNetX namespace

Reaction: 3-sulfanylpropanoate (MNXM10054) = 3-(methylsulfanyl)propanoate (MNXM727957) + a [Co(I) methanethiol-specific corrinoid protein] (MNXM7546)
Not balanced or not checked.
Compounds:
- 3-sulfanylpropanoate (MNXM10054; chebi:86386), C3H5O2S, charge -1, SMILES O=C([O-])CCS
- 3-(methylsulfanyl)propanoate (MNXM727957; chebi:49016), C4H7O2S, charge -1, SMILES CSCCC(=O)[O-]
- a [Co(I) methanethiol-specific corrinoid protein] (MNXM7546; metacycM:MtsB-Proteins), C54H79CoN14O9*2, charge 0, SMILES [*]N[C@@H](CC1=CNC=[N+]1[Co-4]123N4C5=C(C)C6=[N+]1C(=CC1=[N+]2C(=C(C)C2=[N+]3[C@@](C)([C@H]4[C@H](CC(N)=O)[C@@]5(C)CCC(=O)NC[C@@H](C)O)[C@@](C)(CC(N)=O)[C@@H]2CCC(N)=O)[C@@](C)(CC(N)=O)[C@@H]1CCC(N)=O)C(C)(C)[C@@H]6CCC(N)=O)C([*])=O

The same reaction in each source database:
- ModelSEED rxn43485: H+ + 3-Methylthiopropionate + MtsB-Proteins = 3-mercaptopropanoic acid
